Androgens
Homo sapiens, Comparative Toxicogenomics Database, MeSH D000728

Androgens results in increased expression of mRNA:
- B2M (PMID 17404077)
- FOSL2 (PMID 15486991)
- KLKP1 (PMID 16541416)
- MMP13 (PMID 15138554)
- NKX3-1 (PMID 16817226)
- PDS5B (PMID 10963680)

Androgens results in increased expression of protein:
- FOSL2, JUND (PMID 15486991)
- FGF8 (PMID 12404063)
- MMP13 (PMID 15138554)

Androgens results in decreased expression of mRNA:
- IGFBP5 (PMID 17823924)
- SELENBP1 (PMID 16380993)
- SLC7A1 (PMID 11401523)

Androgens deficiency results in decreased expression of:
- AR, KLK3 (PMID 26710974)

Androgens deficiency results in increased expression of mRNA:
- GLI3, PTCH1 (PMID 26710974)

Androgens affects the expression of protein:
- GRPR (PMID 17204703)
- PSCA (PMID 16015594)

Androgens results in increased expression of:
- PDS5B (PMID 15754350)

Androgens results in increased activity of protein:
- AR (PMID 28377212)

Androgens affects the localization of protein:
- ERBB3 (PMID 17634423)

Androgens affects the activity of protein:
- RALA (PMID 16964283)

Androgens results in decreased expression of protein:
- SELENBP1 (PMID 16380993)

Androgens affects the phosphorylation of protein:
- STMN1 (PMID 17455228)

Androgens affects the expression of mRNA:
- VEGFC (PMID 16964283)

Interactions in context:
- 1,2,5,6-dibenzanthracene affects the reaction [Androgens results in increased activity of AR protein] (PMID 28377212)
- 2,4-dichlorophenol inhibits the reaction [Androgens binds to AR protein] (PMID 16107550)
- 2,4-Dichlorophenoxyacetic Acid inhibits the reaction [Androgens binds to AR protein] (PMID 16107550)
- Acridines inhibits the reaction [Androgens results in increased activity of AR protein] (PMID 28377212)
- anthracene inhibits the reaction [Androgens results in increased activity of AR protein] (PMID 28377212)
- AR protein affects the reaction [Androgens results in increased abundance of Reactive Oxygen Species] (PMID 17325745)
- benz(a)acridine inhibits the reaction [Androgens results in increased activity of AR protein] (PMID 28377212)
- benz(a)anthracene inhibits the reaction [Androgens results in increased activity of AR protein] (PMID 28377212)
- benz(c)acridine inhibits the reaction [Androgens results in increased activity of AR protein] (PMID 28377212)
- Benzo(a)pyrene inhibits the reaction [Androgens results in increased activity of AR protein] (PMID 28377212)
- dibenzacridine inhibits the reaction [Androgens results in increased activity of AR protein] (PMID 28377212)
- dibenz(c,h)acridine inhibits the reaction [Androgens results in increased activity of AR protein] (PMID 28377212)
- Dimethyl Sulfoxide inhibits the reaction [Androgens results in increased activity of AR protein] (PMID 28377212)
- Etoposide inhibits the reaction [Androgens results in increased activity of AR protein] (PMID 28377212)
- nitrofen inhibits the reaction [Androgens binds to AR protein] (PMID 15253041)
- Androgens results in increased expression of and results in increased secretion of B2M protein (PMID 17404077)
- Atrazine inhibits the reaction [CGB3 protein results in increased chemical synthesis of Androgens] (PMID 19541795)
- Atrazine promotes the reaction [CGB3 protein results in increased chemical synthesis of Androgens] (PMID 20667998)
- CGB3 protein results in increased abundance of Androgens (PMID 21427060)
- CGB3 protein results in increased chemical synthesis of Androgens (PMID 19541795, 20667998)
- testosterone enanthate inhibits the reaction [CGB3 protein results in increased abundance of Androgens] (PMID 21427060)
- CYP19A1 protein affects the metabolism of Androgens (PMID 12839940)
- CYP19A1 protein results in increased metabolism of Androgens (PMID 16670151)
- Androgens promotes the reaction [TOP2B protein results in increased mutagenesis of ERG gene] (PMID 20601956)
- INS protein results in increased secretion of Androgens (PMID 11889176)
- Androgens affects the reaction [RAP2A protein results in increased expression of KLK3 mRNA] (PMID 17918750)
- [mono-(2-ethylhexyl)phthalate co-treated with Androgens deficiency] results in increased expression of KLK3 (PMID 26710974)
- LHB protein results in increased secretion of Androgens (PMID 11889176)
- bicalutamide inhibits the reaction [Androgens results in increased expression of MMP13 mRNA] (PMID 15138554)
- TP53 protein inhibits the reaction [Androgens results in increased expression of NKX3-1 mRNA] (PMID 17202838)
- [mono-(2-ethylhexyl)phthalate co-treated with Androgens deficiency] results in increased expression of PTCH1 mRNA (PMID 26710974)
- Androgens affects the expression of and affects the activity of PTPN1 protein (PMID 16652382)
- Androgens affects the reaction [RALA protein affects the expression of VEGFC mRNA] (PMID 16964283)
- Androgens affects the reaction [Reactive Oxygen Species results in increased activity of RALA protein] (PMID 16964283)
- RAP2A protein affects the susceptibility to Androgens (PMID 17918750)
- SHBG promoter polymorphism affects the abundance of Androgens (PMID 16926255)
- [mono-(2-ethylhexyl)phthalate co-treated with Androgens deficiency] results in increased expression of SMO mRNA (PMID 26710974)
- TGFB1 protein results in decreased metabolism of Androgens (PMID 18635743)
- [TGFB1 protein results in decreased metabolism of Androgens] which results in decreased chemical synthesis of Estradiol (PMID 18635743)
- Androgens promotes the reaction [TOP2B protein results in increased mutagenesis of TMPRSS2 gene] (PMID 20601956)

Effects on cell and tissue processes:
- Androgens results in decreased cell population proliferation, in Prostate, Cell Line, Tumor (PMID 10963680)
- Androgens results in decreased positive regulation of glomerular filtration, in Blood (PMID 27234315)
- [Androgens results in decreased positive regulation of glomerular filtration] which results in increased abundance of Creatinine, in Blood (PMID 27234315)
- [Androgens results in decreased positive regulation of glomerular filtration] which results in increased abundance of Urea, in Blood (PMID 27234315)
- [Androgens results in decreased positive regulation of glomerular filtration] which results in increased abundance of Uric Acid, in Blood (PMID 27234315)
- Androgens results in increased positive regulation of testosterone secretion, in Blood (PMID 27234315)
- [Cetirizine affects steroid biosynthetic process] which affects the chemical synthesis of Androgens, in Adrenal Cortex, Cell Line, Tumor (PMID 29409762)
- [fexofenadine affects steroid biosynthetic process] which affects the chemical synthesis of Androgens, in Adrenal Cortex, Cell Line, Tumor (PMID 29409762)
- [Promethazine affects steroid biosynthetic process] which affects the chemical synthesis of Androgens, in Adrenal Cortex, Cell Line, Tumor (PMID 29409762)
- [Anticonvulsants affects xenobiotic metabolic process] which affects the metabolism of Androgens (PMID 25745819)
